Organism: Arabidopsis thaliana
Source: AGRIS AtRegNet

Targets (2):
- PHB (AT2G34710), Homeobox-leucine zipper family protein / lipid-binding START domain-containing protein: direct, Taylor-Teeples et al. 2014, PMID 25533953
- CYP98A3 (AT2G40890), cytochrome P450, family 98, subfamily A, polypeptide 3: direct, PMID 25533953

Regulon: AT3G11280 regulon
Regulator gene: Duplicated homeodomain-like superfamily protein
